# Sulfonamide derivatives - overview
KEGG reference pathway map07055
Class: Pathway map

Compounds:
- Prontosil (C07573)

Related pathways:
- Sulfonamide derivatives - sulfa drugs (map07016)
- Sulfonamide derivatives - diuretics (map07017)
- Sulfonamide derivatives - hypoglycemic agents (map07018)
- Antidiabetics (map07051)
